EC 1.14.99.23: 3-hydroxybenzoate 2-monooxygenase (BRENDA)
Synonyms: 3-HBA-2-hydroxylase, 3-hydroxybenzoate 2-hydroxylase, oxygenase, 3-hydroxybenzoate 2-mono-
KEGG pathways: Benzoate degradation; Microbial metabolism in diverse environments

Daumy, G.O.; McColl, A.S. Induction of 3-hydroxybenzoate 2-hydroxylase in a Pseudomonas testosteroni mutant (1982), J. Bacteriol., 149, 384-385.
Organisms: Comamonas testosteroni
Protein: mutant which is unable to grow on m-hydroxybenzoate as sole source of carbon and energy
Natural substrates and products: 3-hydroxybenzoate + electron donor + O2 -> 2,3-dihydroxybenzoate + oxidized electron donor + H2O

Daumy, G.O.; McColl, A.S.; Andrews, G.C. Bioconversion of m-hydroxybenzoate to 2,3-dihydroxybenzoate by mutants of Pseudomonas testosteroni (1980), J. Bacteriol., 141, 293-296.
Organisms: Comamonas testosteroni
Protein: mutant which is unable to grow on m-hydroxybenzoate as sole source of carbon and energy
Natural substrates and products: 3-hydroxybenzoate + electron donor + O2 -> 2,3-dihydroxybenzoate + oxidized electron donor + H2O

Starovoytov, I.I.; Selifonov, S.A.; Nefedova, M.Y.; Adanin, V.M. A new pathway for bacterial catabolism of 3-hydroxybenzoic acid (1985), FEMS Microbiol. Lett., 28, 183-186.
Organisms: Pseudomonas putida, Pseudomonas putida BS893
Protein: BS893 [Pseudomonas putida, Pseudomonas putida BS893]
Natural substrates and products: 3-hydroxybenzoate + electron donor + O2 -> 2,3-dihydroxybenzoate + oxidized electron donor + H2O [Pseudomonas putida, Pseudomonas putida BS893]